Pathway figure: IFNAB and self-MHC divert CD8 T cells into a distinct differentiation pathway characterized by rapid acquisition of effector functions
Paper: IFN-αβ and self-MHC divert CD8 T cells into a distinct differentiation pathway characterized by rapid acquisition of effector functions. Heather D. Marshall, et al. J Immunol. ;185(3):1419-1428. PMC3232037, F9

Caption: IFN-αβ induced by viral infection or TLR agonist poly(I:C) induces expression of IL-15 and up-regulation of MHC I. Up-regulation of MHC I enhances presentation of self and virus-encoded peptides, which signal through the TCR of bystander CD8 T cells, inducing Eomes expression. Eomes induces expression of CD122, which confers IL-15 responsiveness and induces GrzB expression. In response to cognate antigen, the expression of Eomes allows for the rapid synthesis of IFN-γ. IL-15 expression is also required for the enhanced cognate antigen-driven degranulation.
